# outer membrane protein G
KEGG ortholog K14053
Symbol: ompG

Functional classification
  KEGG Orthology (KO) > Brite Hierarchies > Protein families: signaling and cellular processes > Transporters
  Transporters > Other transporters > Pores ion channels

Genes in model organisms
  Escherichia coli K-12 MG1655: ompG

Cross-references
  TC: 1.B.21.1.1

References
  Chen MH et al. Characterization of the RcsC-YojN-RcsB phosphorelay signaling pathway involved in capsular synthesis in Escherichia coli. Biosci Biotechnol Biochem 65:2364-7 (2001) doi:10.1271/bbb.65.2364
